Key pathways involving PDE10A in cancer and pharmacological targeting by small-molecule inhibitors
PDE10A as a novel diagnostic and therapeutic target in cancer: insights and challenges. Sahar Ghoflchi, et al. Front Oncol. 2025;15(NA). PMC12571622, F1

Key pathways involving PDE10A in cancer and pharmacological targeting by small-molecule inhibitors. The schematic highlights critical PDE10A-mediated signaling nodes including cAMP/cGMP, PKA, PKG, and cross-talk with CREB, MAPK, PI3K or Wnt/β-catenin pathways implicated in tumor proliferation, survival, and apoptosis. Known PDE10A inhibitors including TP-10, MCI-030, papaverine, PQ-10, and PF-2545920 and their chemical structures are shown, emphasizing their potential therapeutic for cancer

Candidate Homo sapiens genes, from OCR of the figure and alias matching: PDE10A, BID, BAX, CTNNB1, MTOR
